Curated chemical-gene interactions, Comparative Toxicogenomics Database (part 2 of 2)
Organism: Mus musculus

- the compound inhibits the reaction [Humic Substances results in increased expression of NOS2 protein] (PMID 24239652)
- the compound inhibits the reaction [Lipopolysaccharides results in increased expression of NOS2 mRNA] (PMID 20712904, 22227475, 23268108)
- the compound inhibits the reaction [Lipopolysaccharides results in increased expression of NOS2 protein] (PMID 17570326, 19497418, 22227475)
- the compound inhibits the reaction [[Lipopolysaccharides results in increased expression of NOS2 protein] which results in increased abundance of Nitric Oxide] (PMID 22227475)
- the compound inhibits the reaction [[Lipopolysaccharides results in increased expression of NOS2 protein] which results in increased chemical synthesis of Nitric Oxide] (PMID 18507870)
- the compound inhibits the reaction [lipoteichoic acid results in increased expression of NOS2 protein] (PMID 19497418, 23500011)
- the compound inhibits the reaction [Manganese results in increased expression of NOS2 mRNA] (PMID 16417967)
- the compound inhibits the reaction [Manganese results in increased expression of NOS2 protein] (PMID 16417967)
- the compound inhibits the reaction [[Nitroprusside results in increased expression of NOS2 protein] which results in increased chemical synthesis of Nitric Oxide] (PMID 18507870)
- the compound inhibits the reaction [Phosgene results in increased expression of NOS2 protein] (PMID 21818760)
- the compound inhibits the reaction [sodium chromate(VI) results in increased expression of NOS2 protein] (PMID 22547200)
- the compound inhibits the reaction [zinc protoporphyrin inhibits the reaction [Lipopolysaccharides results in increased expression of NOS2 protein]] (PMID 19376148)
- the compound inhibits the reaction [zinc protoporphyrin inhibits the reaction [lipoteichoic acid results in increased expression of NOS2 protein]] (PMID 19376148)
- the compound inhibits the reaction [zinc protoporphyrin inhibits the reaction [Peptidoglycan results in increased expression of NOS2 protein]] (PMID 19376148)
- the compound inhibits the reaction [Lipopolysaccharides results in increased expression of NPPB mRNA] (PMID 21873422)
- the compound affects the reaction [bisphenol A affects the expression of NPY mRNA] (PMID 32960947)
- the compound inhibits the reaction [Copper results in increased expression of NQO1 mRNA] (PMID 18752316)
- the compound inhibits the reaction [Copper results in increased expression of NQO1 protein] (PMID 18752316)
- the compound inhibits the reaction [Lead results in increased expression of NQO1 mRNA] (PMID 18752316)
- the compound inhibits the reaction [Lead results in increased expression of NQO1 protein] (PMID 18752316)
- the compound inhibits the reaction [Mercury results in increased expression of NQO1 mRNA] (PMID 18752316)
- the compound inhibits the reaction [Mercury results in increased expression of NQO1 protein] (PMID 18752316)
- the compound inhibits the reaction [Valproic Acid inhibits the reaction [Corticosterone results in increased activity of NR3C1 protein]] (PMID 15249158)
- the compound promotes the reaction [Ozone results in increased expression of NR4A1 mRNA] (PMID 17460151)
- [crocin co-treated with the compound co-treated with TNFSF11 protein] results in decreased expression of OSTM1 mRNA (PMID 30580027)
- crocin inhibits the reaction [[TNFSF11 protein co-treated with the compound] results in increased expression of OSTM1 mRNA] (PMID 30580027)
- [TNFSF11 protein co-treated with the compound] results in increased expression of OSTM1 mRNA (PMID 30580027)
- the compound inhibits the reaction [3-dinitrobenzene results in increased cleavage of PARP1 protein] (PMID 19477251)
- the compound inhibits the reaction [Ozone results in increased expression of PDK4 mRNA] (PMID 17460151)
- the compound inhibits the reaction [CpG ODN 1826 results in increased expression of PLIN3 mRNA] (PMID 20628022)
- the compound inhibits the reaction [Ozone results in increased expression of PLXNA2 mRNA] (PMID 17460151)
- the compound inhibits the reaction [Lipopolysaccharides results in decreased expression of PPARA mRNA] (PMID 21873422)
- 6,7-dimethyl-2-(2E)-3-(1-methyl-2-phenyl-1H-pyrrolo(2,3-b)pyridin-3-yl-prop-2-enoyl)-1,2,3,4-tetrahydroisoquinoline hydrochloride affects the reaction [the compound affects the reaction [[TGFB1 protein co-treated with TNF protein] affects the expression of PPARGC1A protein]] (PMID 31447676)
- 6,7-dimethyl-2-(2E)-3-(1-methyl-2-phenyl-1H-pyrrolo(2,3-b)pyridin-3-yl-prop-2-enoyl)-1,2,3,4-tetrahydroisoquinoline hydrochloride promotes the reaction [the compound inhibits the reaction [Folic Acid results in decreased expression of PPARGC1A protein]] (PMID 31447676)
- the compound affects the reaction [6,7-dimethyl-2-(2E)-3-(1-methyl-2-phenyl-1H-pyrrolo(2,3-b)pyridin-3-yl-prop-2-enoyl)-1,2,3,4-tetrahydroisoquinoline hydrochloride affects the reaction [[TGFB1 protein co-treated with TNF protein] affects the expression of PPARGC1A protein]] (PMID 31447676)
- the compound affects the reaction [[TGFB1 protein co-treated with TNF protein] affects the expression of PPARGC1A protein] (PMID 31447676)
- the compound inhibits the reaction [Folic Acid results in decreased expression of PPARGC1A protein] (PMID 31447676)
- the compound inhibits the reaction [Lipopolysaccharides results in decreased expression of PPARGC1A mRNA] (PMID 21873422)
- the compound promotes the reaction [6,7-dimethyl-2-(2E)-3-(1-methyl-2-phenyl-1H-pyrrolo(2,3-b)pyridin-3-yl-prop-2-enoyl)-1,2,3,4-tetrahydroisoquinoline hydrochloride inhibits the reaction [Folic Acid results in decreased expression of PPARGC1A protein]] (PMID 31447676)
- the compound inhibits the reaction [Tetradecanoylphorbol Acetate results in decreased cleavage of PROCR protein] (PMID 24632454)
- the compound inhibits the reaction [Ozone results in increased expression of PSAT1 mRNA] (PMID 17460151)
- the compound affects the reaction [2-chloroethyl ethyl sulfide results in increased expression of PTGDS mRNA] (PMID 20382172)
- the compound inhibits the reaction [arsenite results in increased expression of PTGS2 protein] (PMID 19808956)
- the compound inhibits the reaction [Carbon Tetrachloride results in increased expression of PTGS2 protein] (PMID 26218279)
- the compound inhibits the reaction [Endosulfan results in increased expression of PTGS2 protein] (PMID 25199686)
- the compound inhibits the reaction [Humic Substances results in increased expression of PTGS2 mRNA] (PMID 24239652)
- the compound inhibits the reaction [Humic Substances results in increased expression of PTGS2 protein] (PMID 24239652)
- the compound inhibits the reaction [Lipopolysaccharides results in increased expression of PTGS2 mRNA] (PMID 23268108, 23727179)
- the compound inhibits the reaction [Lipopolysaccharides results in increased expression of PTGS2 protein] (PMID 23727179, 23735482)
- the compound inhibits the reaction [[Lipopolysaccharides results in increased expression of PTGS2 protein] which results in increased chemical synthesis of Dinoprostone] (PMID 18507870)
- the compound inhibits the reaction [lipoteichoic acid results in increased expression of PTGS2 protein] (PMID 23500011)
- the compound inhibits the reaction [[Nitroprusside results in increased expression of PTGS2 protein] which results in increased chemical synthesis of Dinoprostone] (PMID 18507870)
- the compound inhibits the reaction [o,p'-DDT results in increased expression of PTGS2 mRNA] (PMID 18840457)
- the compound inhibits the reaction [o,p'-DDT results in increased expression of PTGS2 protein] (PMID 18840457)
- the compound inhibits the reaction [Phosgene results in increased expression of PTGS2 protein] (PMID 21818760)
- the compound inhibits the reaction [sodium chromate(VI) results in increased expression of PTGS2 protein] (PMID 22547200)
- the compound inhibits the reaction [T-2 Toxin results in increased expression of PTGS2 mRNA] (PMID 36775139)
- the compound promotes the reaction [Lipopolysaccharides results in increased expression of PTGS2 protein] (PMID 18481333)
- Sodium Selenite inhibits the reaction [the compound promotes the reaction [Lipopolysaccharides results in increased expression of PTGS2 protein]] (PMID 18481333)
- the compound inhibits the reaction [Ozone results in increased expression of RAPGEF4 mRNA] (PMID 17460151)
- the compound inhibits the reaction [Ozone results in increased expression of REG3G mRNA] (PMID 17460151)
- the compound inhibits the reaction [Bee Venoms inhibits the reaction [Lipopolysaccharides results in increased localization of RELA protein]] (PMID 18507870)
- the compound inhibits the reaction [Bee Venoms inhibits the reaction [Nitroprusside results in increased localization of RELA protein]] (PMID 18507870)
- the compound inhibits the reaction [Cisplatin inhibits the reaction [TNF protein affects the localization of RELA protein]] (PMID 23103562)
- the compound inhibits the reaction [Cyclosporine affects the localization of RELA protein] (PMID 23958496)
- the compound inhibits the reaction [Melitten inhibits the reaction [Lipopolysaccharides results in increased localization of RELA protein]] (PMID 18507870)
- the compound inhibits the reaction [Melitten inhibits the reaction [Nitroprusside results in increased localization of RELA protein]] (PMID 18507870)
- the compound inhibits the reaction [perfluorooctane sulfonic acid results in increased phosphorylation of RELA protein] (PMID 25677194)
- the compound inhibits the reaction [sodium chromate(VI) results in increased phosphorylation of RELA protein] (PMID 22547200)
- the compound inhibits the reaction [Ozone results in increased expression of RETNLA mRNA] (PMID 17460151)
- the compound inhibits the reaction [JZL 184 affects the localization of and affects the expression of ROBO1 protein] (PMID 25030704)
- the compound affects the reaction [flufenoxuron results in decreased phosphorylation of RPS6KB1 protein] (PMID 33771252)
- the compound inhibits the reaction [arsenite results in decreased phosphorylation of RPS6KB1 protein] (PMID 20589738)
- the compound inhibits the reaction [Ketoglutaric Acids results in increased phosphorylation of RPS6KB1 protein] (PMID 31051157)
- the compound inhibits the reaction [Anisomycin results in increased phosphorylation of RXRA protein] (PMID 16038797)
- the compound inhibits the reaction [Lipopolysaccharides results in decreased expression of SLC27A1 mRNA] (PMID 21873422)
- [the compound co-treated with 6,7-dimethyl-2-(2E)-3-(1-methyl-2-phenyl-1H-pyrrolo(2,3-b)pyridin-3-yl-prop-2-enoyl)-1,2,3,4-tetrahydroisoquinoline hydrochloride] inhibits the reaction [Folic Acid results in increased phosphorylation of SMAD3 protein] (PMID 31447676)
- the compound inhibits the reaction [Ketoglutaric Acids results in increased expression of SPP1 protein] (PMID 31051157)
- the compound inhibits the reaction [Ozone results in increased expression of SPRR2A mRNA] (PMID 17460151)
- the compound inhibits the reaction [methylmercuric chloride results in increased expression of SQSTM1 protein] (PMID 27667695)
- the compound inhibits the reaction [triethylene glycol dimethacrylate results in increased expression of SQSTM1 protein] (PMID 33684387)
- the compound inhibits the reaction [[Cadmium Chloride results in increased abundance of Cadmium] which results in decreased expression of STAR protein] (PMID 32199951)
- the compound promotes the reaction [Cadmium results in decreased expression of STC2 protein] (PMID 33396178)
- the compound inhibits the reaction [Ozone results in increased expression of SYT11 mRNA] (PMID 17460151)
- [Sulfasalazine co-treated with the compound] results in decreased expression of THRA mRNA (PMID 17641275)
- the compound inhibits the reaction [Acetaminophen results in increased expression of TNF protein] (PMID 17185352)
- the compound inhibits the reaction [bisphenol A results in increased expression of TNF mRNA] (PMID 25047101)
- the compound inhibits the reaction [bisphenol A results in increased secretion of TNF protein] (PMID 25047101)
- the compound inhibits the reaction [[Cisplatin co-treated with TNF protein] results in increased expression of XAF1 mRNA] (PMID 23103562)
- the compound inhibits the reaction [deoxynivalenol promotes the reaction [Lipopolysaccharides results in increased expression of TNF mRNA]] (PMID 14644621)
- the compound inhibits the reaction [Lipopolysaccharides results in increased expression of TNF mRNA] (PMID 14644621, 20712904, 23268108)
- the compound inhibits the reaction [Lipopolysaccharides results in increased expression of TNF protein] (PMID 17464197, 29906494)
- the compound inhibits the reaction [Lipopolysaccharides results in increased secretion of TNF protein] (PMID 26691871)
- the compound inhibits the reaction [nivalenol results in increased secretion of TNF protein] (PMID 38616237)
- the compound inhibits the reaction [Ozone results in increased expression of TNF mRNA] (PMID 17460151)
- the compound inhibits the reaction [perfluorooctane sulfonic acid results in increased expression of TNF mRNA] (PMID 25677194)
- the compound inhibits the reaction [perfluorooctane sulfonic acid results in increased secretion of TNF protein] (PMID 25677194)
- the compound inhibits the reaction [TNF protein results in increased expression of VCAM1 protein] (PMID 28483571)
- the compound inhibits the reaction [TNF protein results in increased susceptibility to Acetaminophen] (PMID 20371967)
- the compound inhibits the reaction [TNF protein results in increased susceptibility to Chlorpromazine] (PMID 20371967)
- the compound inhibits the reaction [trovafloxacin promotes the reaction [Lipopolysaccharides results in increased secretion of TNF protein]] (PMID 24525298)
- the compound inhibits the reaction [trovafloxacin results in increased expression of TNF mRNA] (PMID 24525298)
- the compound inhibits the reaction [T-2 Toxin results in increased expression of TNFA mRNA] (PMID 36775139)
- the compound inhibits the reaction [Alprostadil results in increased secretion of TNFRSF11B protein] (PMID 25677506)
- the compound inhibits the reaction [Dinoprostone results in increased secretion of TNFRSF11B protein] (PMID 25234201)
- the compound inhibits the reaction [Dinoprost results in increased expression of and results in increased secretion of TNFRSF11B protein] (PMID 24333336)
- the compound inhibits the reaction [Prostaglandin D2 results in increased secretion of TNFRSF11B protein] (PMID 24813642)
- crocin inhibits the reaction [[TNFSF11 protein co-treated with the compound] results in increased expression of TRAF6 mRNA] (PMID 30580027)
- [TNFSF11 protein co-treated with the compound] results in increased expression of TRAF6 mRNA (PMID 30580027)
- the compound promotes the reaction [Ozone results in increased expression of TNNI2 mRNA] (PMID 17460151)
- the compound promotes the reaction [TRP53 gene mutant form results in decreased susceptibility to sodium arsenite] (PMID 16166651)
- the compound inhibits the reaction [Cadmium results in increased expression of VCAM1 mRNA] (PMID 19609071)
- the compound inhibits the reaction [Cadmium results in increased expression of VCAM1 protein] (PMID 19609071)
- the compound inhibits the reaction [Cadmium results in increased expression of XPO1 protein] (PMID 33396178)

Effects on cell and tissue processes:
- the compound affects the reaction [triethylene glycol dimethacrylate affects apoptotic process], in Odontoblasts, Cell Line (PMID 33684387)
- the compound inhibits the reaction [Asbestos, Serpentine results in increased apoptotic process], in Lung, Epithelial Cells, Cell Line (PMID 19116364)
- the compound inhibits the reaction [bisphenol A results in increased apoptotic process], in Hippocampus, Cell Line (PMID 18521933)
- the compound inhibits the reaction [Cadmium Chloride results in increased apoptotic process], in Brain, Lateral Ventricles, Neural Stem Cells, Cells, Cultured (PMID 28163110)
- the compound inhibits the reaction [Cardiotoxins results in increased apoptotic process], in Muscle, Skeletal, Muscle Cells (PMID 17786558)
- the compound inhibits the reaction [TEMPO results in increased apoptotic process], in Blood Cells, Cell Line, Tumor (PMID 25882087)
- the compound inhibits the reaction [TNF protein promotes the reaction [Cisplatin results in increased apoptotic process]], in Kidney Tubules, Proximal, Cells, Cultured (PMID 23103562)
- the compound inhibits the reaction [triethylene glycol dimethacrylate results in decreased ATP hydrolysis activity], in Odontoblasts, Cell Line, Mitochondria (PMID 33684387)
- the compound affects the reaction [[triethylene glycol dimethacrylate affects ATP metabolic process] which affects the abundance of Adenosine Triphosphate], in Odontoblasts, Cell Line (PMID 33684387)
- the compound affects blood vessel diameter maintenance, in Blood Vessels (PMID 22933112)
- [the compound co-treated with Resveratrol] affects blood vessel diameter maintenance, in Blood Vessels (PMID 22933112)
- U 0126 inhibits the reaction [[the compound co-treated with Resveratrol] affects blood vessel diameter maintenance], in Blood Vessels (PMID 22933112)
- 2-(4-morpholinyl)-8-phenyl-4H-1-benzopyran-4-one promotes the reaction [the compound inhibits the reaction [Cadmium results in increased cell death]], in Cerebral Cortex, Astrocytes, Cells, Cultured (PMID 26248512)
- the compound inhibits the reaction [Cadmium results in increased cell death], in Cerebral Cortex, Astrocytes, Cells, Cultured (PMID 26248512)
- the compound promotes the reaction [2-(4-morpholinyl)-8-phenyl-4H-1-benzopyran-4-one inhibits the reaction [Cadmium results in increased cell death]], in Cerebral Cortex, Astrocytes, Cells, Cultured (PMID 26248512)
- the compound promotes the reaction [Dronabinol results in increased cell death], in Macrophages, Cell Line (PMID 24184660)
- the compound inhibits the reaction [alpha-naphthoflavone results in decreased cell growth], in Hippocampus, Neurons, Cell Line (PMID 30508555)
- the compound inhibits the reaction [Arsenic Trioxide results in decreased cell population proliferation], in Neurons, Cell Line, Tumor (PMID 24157283)
- the compound inhibits the reaction [Cadmium Chloride results in decreased cell population proliferation], in Brain, Lateral Ventricles, Neural Stem Cells, Cells, Cultured (PMID 28163110)
- the compound inhibits the reaction [deoxynivalenol results in increased cell population proliferation], in Skin (PMID 24937323)
- the compound inhibits the reaction [[diethyl malate co-treated with Tetradecanoylphorbol Acetate co-treated with Methylcholanthrene] results in decreased cell population proliferation], in Embryonic Structures, Cell Line (PMID 24814887)
- the compound inhibits the reaction [Benzo(a)pyrene results in decreased cellular metabolic process], in Osteocytes, Cell Line (PMID 35777681)
- the compound inhibits the reaction [triethylene glycol dimethacrylate results in decreased cellular metabolic process], in Odontoblasts, Cell Line (PMID 33684387)
- the compound promotes the reaction [Ammonium Chloride results in decreased cellular metabolic process], in Skin, Cell Line, Tumor (PMID 31310755)
- the compound promotes the reaction [Cadmium results in decreased cellular metabolic process], in Osteoblasts, Cell Line, Transformed (PMID 33396178)
- the compound inhibits the reaction [[nivalenol affects cytokine production] which results in increased secretion of TNF protein], in Dendritic Cells, Cell Line (PMID 38616237)
- the compound inhibits the reaction [Thioctic Acid results in increased lipid catabolic process], in Adipocytes, 3T3 Cells (PMID 22941773)
- the compound inhibits the reaction [Toluene 2,4-Diisocyanate results in decreased macrophage chemotaxis], in Lung (PMID 33075463)
- dihydromyricetin promotes the reaction [the compound results in decreased melanin biosynthetic process], in Skin, Cell Line, Tumor (PMID 27586645)
- the compound results in decreased melanin biosynthetic process, in Skin, Cell Line, Tumor (PMID 27586645)
- the compound promotes the reaction [tert-Butylhydroperoxide results in increased necrotic cell death], in NIH 3T3 Cells (PMID 28975372)
- the compound inhibits the reaction [pseudolaric acid B results in increased negative regulation of ATP biosynthetic process], in Liver, Hepatocytes, Cell Line, Tumor (PMID 37244295)
- the compound inhibits the reaction [maduramicin results in increased negative regulation of cell population proliferation], in Myoblasts, Skeletal, Cell Line (PMID 31229567)
- the compound results in increased negative regulation of JNK cascade, in Lung, Epithelium (PMID 33075463)
- the compound inhibits the reaction [pseudolaric acid B results in increased negative regulation of mitochondrial membrane potential], in Liver, Hepatocytes, Cell Line, Tumor (PMID 37244295)
- the compound inhibits the reaction [Toluene 2,4-Diisocyanate results in increased negative regulation of protein localization to cell periphery], in Lung, Epithelium (PMID 33075463)
- the compound inhibits the reaction [[Toluene 2,4-Diisocyanate results in increased negative regulation of protein localization to cell periphery] which affects the localization of CTNNB1 protein], in Lung, Epithelium (PMID 33075463)
- the compound inhibits the reaction [Sodium Fluoride results in increased nitric oxide biosynthetic process], in Microglia, Cell Line, Transformed (PMID 24072958)
- the compound promotes the reaction [Ammonium Chloride results in increased phosphatidylserine exposure on apoptotic cell surface], in Skin, Cell Line, Tumor (PMID 31310755)
- the compound inhibits the reaction [Ketoglutaric Acids results in increased positive regulation of alkaline phosphatase activity], in Osteoblasts, Cell Line (PMID 31051157)
- the compound inhibits the reaction [maduramicin results in increased positive regulation of apoptotic process], in Myoblasts, Skeletal, Cell Line (PMID 31229567)
- the compound inhibits the reaction [pseudolaric acid B results in increased positive regulation of apoptotic process], in Liver, Hepatocytes, Cell Line, Tumor (PMID 37244295)
- the compound inhibits the reaction [Acrylamide results in increased positive regulation of cellular senescence], in Macrophages, Cell Line, Tumor (PMID 25531190)
- the compound inhibits the reaction [bisphenol A results in increased positive regulation of corticosterone secretion], in Adrenal Cortex, Cell Line, Tumor (PMID 26209791)
- the compound inhibits the reaction [Toluene 2,4-Diisocyanate results in increased positive regulation of eosinophil extravasation], in Lung (PMID 33075463)
- the compound inhibits the reaction [[Cadmium Chloride results in increased abundance of Cadmium] which results in increased positive regulation of hippocampal neuron apoptotic process], in Dentate Gyrus, Adult Stem Cells, Neural Stem Cells, Cells, Cultured (PMID 31271426)
- the compound inhibits the reaction [Acrylamide results in increased positive regulation of JNK cascade], in Macrophages, Cell Line, Tumor (PMID 25531190)
- the compound inhibits the reaction [[[cupric chloride results in increased abundance of Copper] co-treated with [zinc chloride results in increased abundance of Zinc]] results in increased positive regulation of JNK cascade], in Hypothalamus, Neurons, Cell Line (PMID 30768131)
- the compound inhibits the reaction [dibromoacetic acid results in increased positive regulation of JNK cascade], in Spleen, T-Lymphocytes, Cell Line (PMID 29155130)
- the compound inhibits the reaction [Ketoglutaric Acids results in increased positive regulation of JNK cascade], in Osteoblasts, Cell Line (PMID 31051157)
- the compound inhibits the reaction [Toluene 2,4-Diisocyanate results in increased positive regulation of lymphocyte chemotaxis], in Lung (PMID 33075463)
- the compound inhibits the reaction [pseudolaric acid B results in increased positive regulation of mitochondrial fission], in Liver, Hepatocytes, Cell Line, Tumor (PMID 37244295)
- the compound inhibits the reaction [[[cupric chloride results in increased abundance of Copper] co-treated with [zinc chloride results in increased abundance of Zinc]] results in increased positive regulation of neuron apoptotic process], in Hypothalamus, Neurons, Cell Line (PMID 30768131)
- the compound inhibits the reaction [Toluene 2,4-Diisocyanate results in increased positive regulation of neutrophil extravasation], in Lung (PMID 33075463)
- the compound inhibits the reaction [Lipopolysaccharides results in increased positive regulation of nitric oxide biosynthetic process], in RAW 264.7 Cells (PMID 29906494)
- the compound inhibits the reaction [[Polysaccharides co-treated with IFNG protein] affects positive regulation of nitric oxide biosynthetic process], in Macrophages, Cell Line (PMID 23831309)
- the compound inhibits the reaction [Irinotecan results in increased positive regulation of NLRP3 inflammasome complex assembly], in Colon (PMID 26431797)
- the compound inhibits the reaction [Ketoglutaric Acids results in increased positive regulation of osteoblast differentiation], in Osteoblasts, Cell Line (PMID 31051157)
- the compound inhibits the reaction [Lipopolysaccharides results in increased positive regulation of prostaglandin secretion], in Astrocytes, Cells, Cultured (PMID 26691871)
- the compound inhibits the reaction [[Lipopolysaccharides results in increased positive regulation of prostaglandin secretion] which results in increased secretion of Dinoprostone], in Astrocytes, Cells, Cultured (PMID 26691871)
- the compound inhibits the reaction [Toluene 2,4-Diisocyanate results in increased positive regulation of protein localization to nucleus], in Lung, Epithelium (PMID 33075463)
- the compound inhibits the reaction [[Toluene 2,4-Diisocyanate results in increased positive regulation of protein localization to nucleus] which affects the localization of CTNNB1 protein], in Lung, Epithelium (PMID 33075463)
- the compound inhibits the reaction [Lipopolysaccharides results in increased positive regulation of reactive oxygen species biosynthetic process], in RAW 264.7 Cells (PMID 29906494)
- the compound inhibits the reaction [[Cadmium Chloride results in increased abundance of Cadmium] which results in increased positive regulation of response to endoplasmic reticulum stress], in Spermatocytes, Cell Line (PMID 37261864)
- the compound inhibits the reaction [Toluene 2,4-Diisocyanate promotes the reaction [Methacholine Chloride results in increased positive regulation of smooth muscle contraction]], in Bronchi (PMID 33075463)
- the compound inhibits the reaction [[Polysaccharides co-treated with IFNG protein] affects positive regulation of tumor necrosis factor production], in Macrophages, Cell Line (PMID 23831309)
- the compound inhibits the reaction [triethylene glycol dimethacrylate results in increased protein lipidation], in Odontoblasts, Cell Line (PMID 33684387)
- the compound affects the reaction [[triethylene glycol dimethacrylate affects reactive oxygen species metabolic process] which affects the abundance of Reactive Oxygen Species], in Odontoblasts, Cell Line, Mitochondria (PMID 33684387)
- the compound affects the reaction [triethylene glycol dimethacrylate affects regulation of mitochondrial membrane potential], in Odontoblasts, Cell Line, Mitochondria (PMID 33684387)
- the compound affects regulation of superoxide metabolic process, in Blood Vessels (PMID 22933112)
- the compound inhibits the reaction [LEPR gene mutant form affects regulation of superoxide metabolic process], in Mesenteric Arteries (PMID 22933112)
- 6,7-dimethyl-2-(2E)-3-(1-methyl-2-phenyl-1H-pyrrolo(2,3-b)pyridin-3-yl-prop-2-enoyl)-1,2,3,4-tetrahydroisoquinoline hydrochloride promotes the reaction [the compound inhibits the reaction [Folic Acid results in increased release of cytochrome c from mitochondria]], in Kidney, Mitochondria (PMID 31447676)
- the compound inhibits the reaction [Folic Acid results in increased release of cytochrome c from mitochondria], in Kidney, Mitochondria (PMID 31447676)
- the compound promotes the reaction [6,7-dimethyl-2-(2E)-3-(1-methyl-2-phenyl-1H-pyrrolo(2,3-b)pyridin-3-yl-prop-2-enoyl)-1,2,3,4-tetrahydroisoquinoline hydrochloride inhibits the reaction [Folic Acid results in increased release of cytochrome c from mitochondria]], in Kidney, Mitochondria (PMID 31447676)
- the compound inhibits the reaction [Sodium Fluoride results in increased superoxide anion generation], in Microglia, Cell Line, Transformed (PMID 24072958)
- the compound inhibits the reaction [[Cadmium Chloride results in increased abundance of Cadmium] which results in decreased testosterone secretion], in Leydig Cells, Cell Line (PMID 32199951)
- the compound affects the reaction [triethylene glycol dimethacrylate affects ubiquinol-cytochrome-c reductase activity], in Odontoblasts, Cell Line, Mitochondria (PMID 33684387)

Compound: pyrazolanthrone (MeSH C432165)
